# cobalamin 5'-phosphate synthase (Cobalamin synthase, cobS, UniProt P36561)

Organism: Escherichia coli K-12
EC: 2.7.8.26

## Function
Involved in cobalamin 5'-phosphate synthase activity. Joins Ado-cobinamide-GDP and alpha-ribazole to generate adenosylcobalamin (Ado-cobalamin).

## Reactions catalysed
N1-(5-Phospho-a-D-ribosyl)-5,6-dimethylbenzimidazole + Adenosylcobinamide-GDP => Hydrogen Ion + GMP + adenosylcobalamin 5'-phosphate